Organism: Homo sapiens
Source: miRTarBase
Content: experimentally tested microRNA to target interactions; genes are those of the organism named

Repressed targets with strong evidence (2):
- GJB2 (gap junction protein beta 2): Luciferase reporter assay, Western blotting, Immunohistochemistry (IHC), qRT-PCR (site UUGGGAAUUUUAUUGACACAGUA); PMID 33664589
- CD226 (CD226 molecule): Luciferase reporter assay, qRT-PCR, Western blot; PMID 27883251

Weak evidence from HITS-CLIP, PMID 19536157 (3):
PGD MMP16 IL6ST

Weak evidence from HITS-CLIP, PMID 21572407 (1):
KLHL23

Weak evidence from HITS-CLIP, PMID 23313552 (3):
- COL4A1 (collagen type IV alpha 1 chain)
- RHOG (ras homolog family member G)
- TPM1 (tropomyosin 1)

Weak evidence from HITS-CLIP, PMID 23706177 (1):
- MBNL1 (muscleblind like splicing regulator 1)

Weak evidence from HITS-CLIP, PMID 23824327 (7):
- ALDOA (aldolase, fructose-bisphosphate A)
- CBY3 (chibby family member 3)
- CCDC69 (coiled-coil domain containing 69)
- GABRB2 (gamma-aminobutyric acid type A receptor subunit beta2)
- KNSTRN (kinetochore localized astrin (SPAG5) binding protein)
- POU5F1B (POU class 5 homeobox 1B)
- ZIC4 (Zic family zinc finger 4)

Weak evidence from HITS-CLIP, PMID 24906430 (7):
KATNAL1 MCM8 CYLC2 LYRM7 GIMAP1 ZRANB1 BNC2

Weak evidence from HITS-CLIP, PMID 27418678 (4):
APBA1, DIPK1C, FAM163A, RBPJ

Weak evidence from HITS-CLIP, PMID 28735896 (1):
- PPAN-P2RY11 (PPAN-P2RY11 readthrough)

Weak evidence from PAR-CLIP, HITS-CLIP, PMID 21572407 (1):
USP48

Weak evidence from PAR-CLIP, PMID 20371350 (1):
- RACGAP1 (Rac GTPase activating protein 1)

Weak evidence from PAR-CLIP, PMID 21572407 (5):
GINS4 LIMS1 RB1 SULT1B1 ZNF805

Weak evidence from PAR-CLIP, PMID 22012620 (9):
AP4S1, CILK1, ERMP1, LGSN, NEURL1B, NOX5, NRL, SLC35H1, TAB1

Weak evidence from PAR-CLIP, PMID 22100165 (3):
- DUSP16 (dual specificity phosphatase 16)
- MSH6 (mutS homolog 6)
- RPN2 (ribophorin II)

Weak evidence from PAR-CLIP, PMID 23446348 (6):
HDGF, LSM14A, RPS7, STN1, UGT2B4, YWHAZ

Weak evidence from PAR-CLIP, PMID 23592263 (3):
- ALG9 (ALG9 alpha-1,2-mannosyltransferase)
- ELP2 (elongator acetyltransferase complex subunit 2)
- NARS1 (asparaginyl-tRNA synthetase 1)

Weak evidence from PAR-CLIP, PMID 24398324 (2):
- KIF5B (kinesin family member 5B)
- PLAGL2 (PLAG1 like zinc finger 2)

Weak evidence from PAR-CLIP, PMID 26701625 (2):
- SHOX2 (SHOX homeobox 2)
- SDE2 (spliceosome associated SDE2)

microRNA: hsa-miR-892a
